Lipopolysaccharides (part 10 of 14)
Rattus norvegicus, Comparative Toxicogenomics Database, MeSH D008070

- 17-(dimethylaminoethylamino)-17-demethoxygeldanamycin inhibits the reaction [Lipopolysaccharides results in increased expression of TNF protein] (PMID 27224288)
- 2-(2-amino-3-methoxyphenyl)-4H-1-benzopyran-4-one inhibits the reaction [Lipopolysaccharides results in increased expression of TNF protein] (PMID 10469353, 12608646)
- 2,3-bis(4-hydroxyphenyl)-propionitrile inhibits the reaction [Lipopolysaccharides results in increased secretion of TNF protein] (PMID 21127968)
- 2-acetoxy-5-(2-4-(trifluoromethyl)phenethylamino)benzoic acid inhibits the reaction [[Ceruletide co-treated with Lipopolysaccharides] results in increased expression of TNF mRNA] (PMID 22575522)
- 3-(2-hydroxy-4-(1,1-dimethylheptyl)phenyl)-4-(3-hydroxypropyl)cyclohexanol inhibits the reaction [Lipopolysaccharides results in increased expression of TNF protein] (PMID 21492165)
- 3-methyladenine promotes the reaction [[Zearalenone co-treated with Lipopolysaccharides] results in increased expression of TNF protein] (PMID 31586597)
- 4,4',4''-(4-propyl-((1)H)-pyrazole-1,3,5-triyl) tris-phenol inhibits the reaction [Lipopolysaccharides results in increased secretion of TNF protein] (PMID 21127968)
- 5(S),6(R)-7-trihydroxyheptanoic acid, methyl ester inhibits the reaction [Lipopolysaccharides results in increased secretion of TNF protein] (PMID 23063943)
- 8-Bromo Cyclic Adenosine Monophosphate inhibits the reaction [Lipopolysaccharides results in increased secretion of TNF protein] (PMID 21803157)
- Acetylcysteine analog inhibits the reaction [Lipopolysaccharides results in increased expression of TNF protein] (PMID 18257742)
- Acetylcysteine inhibits the reaction [[Buthionine Sulfoximine co-treated with Lipopolysaccharides] results in increased secretion of TNF protein] (PMID 11970852)
- Acetylcysteine inhibits the reaction [Lipopolysaccharides results in increased secretion of TNF protein] (PMID 11970852)
- Albuterol inhibits the reaction [Lipopolysaccharides results in increased expression of TNF protein] (PMID 20519841)
- alfacalcidol inhibits the reaction [Lipopolysaccharides results in increased expression of TNF mRNA] (PMID 20069278)
- alfacalcidol promotes the reaction [Polyphenols inhibits the reaction [Lipopolysaccharides results in increased expression of TNF mRNA]] (PMID 20069278)
- alfacalcidol promotes the reaction [Tea inhibits the reaction [Lipopolysaccharides results in increased expression of TNF mRNA]] (PMID 20069278)
- Aminoimidazole Carboxamide inhibits the reaction [Lipopolysaccharides results in increased expression of TNF protein] (PMID 19853624)
- andrographolide inhibits the reaction [Lipopolysaccharides results in increased expression of TNF protein] (PMID 38229310)
- Apigenin inhibits the reaction [Lipopolysaccharides results in increased expression of TNF protein] (PMID 25557508)
- arsenic disulfide inhibits the reaction [Lipopolysaccharides results in increased expression of TNF mRNA] (PMID 21438402)
- arsenic disulfide inhibits the reaction [Lipopolysaccharides results in increased secretion of TNF mRNA] (PMID 21438402)
- Arsenic inhibits the reaction [Lipopolysaccharides results in increased secretion of TNF protein] (PMID 7537211)
- [Arsenic Trioxide co-treated with Lipopolysaccharides] results in increased expression of TNF protein (PMID 30660605)
- [Asbestos, Crocidolite co-treated with Lipopolysaccharides] results in increased expression of TNF mRNA (PMID 9400719)
- Asbestos, Serpentine affects the reaction [Lipopolysaccharides results in increased expression of TNF mRNA] (PMID 8454952)
- Asbestos, Serpentine affects the reaction [Lipopolysaccharides results in increased secretion of TNF protein] (PMID 8454952)
- [Asbestos, Serpentine co-treated with Lipopolysaccharides] results in increased expression of TNF mRNA (PMID 9400719)
- astressin-2B promotes the reaction [Lipopolysaccharides results in increased secretion of TNF protein] (PMID 12746300)
- bisdemethoxycurcumin inhibits the reaction [Lipopolysaccharides results in increased expression of TNF mRNA] (PMID 18838107)
- bisdemethoxycurcumin inhibits the reaction [Lipopolysaccharides results in increased expression of TNF protein] (PMID 18838107)
- bisphenol A diglycidyl ether inhibits the reaction [Curcumin inhibits the reaction [Lipopolysaccharides results in increased expression of TNF protein]] (PMID 29480285)
- Bromocriptine inhibits the reaction [Lipopolysaccharides results in increased expression of TNF protein] (PMID 11752888)
- Buthionine Sulfoximine promotes the reaction [Lipopolysaccharides results in increased secretion of TNF protein] (PMID 11970852, 12433058)
- Cadmium inhibits the reaction [Lipopolysaccharides results in increased expression of TNF mRNA] (PMID 27496894)
- caffeic acid phenethyl ester inhibits the reaction [Lipopolysaccharides results in increased expression of TNF protein] (PMID 21472898)
- Caffeine promotes the reaction [Lipopolysaccharides results in increased expression of TNF protein] (PMID 29055810)
- Calcitriol inhibits the reaction [[Lipopolysaccharides co-treated with Glucose] results in increased secretion of TNF protein] (PMID 21788014)
- Cannabidiol inhibits the reaction [Lipopolysaccharides results in increased expression of TNF protein] (PMID 21492165)
- cannabigerol inhibits the reaction [Lipopolysaccharides results in increased secretion of TNF protein] (PMID 22971837)
- Capsaicin inhibits the reaction [Lipopolysaccharides results in increased expression of TNF protein] (PMID 18508045)
- capsazepine inhibits the reaction [1-(2-(1-adamantyl)ethyl)-1-pentyl-3-(3-(4-pyridyl)propyl)urea inhibits the reaction [Lipopolysaccharides results in increased expression of TNF protein]] (PMID 18508045)
- capsazepine inhibits the reaction [Capsaicin inhibits the reaction [Lipopolysaccharides results in increased expression of TNF protein]] (PMID 18508045)
- Carbon Tetrachloride promotes the reaction [Lipopolysaccharides results in increased secretion of TNF protein] (PMID 16045604)
- Carmustine promotes the reaction [Lipopolysaccharides results in increased secretion of TNF protein] (PMID 11970852, 12433058)
- [Ceruletide co-treated with Lipopolysaccharides] results in increased expression of TNF mRNA (PMID 22575522)
- Clenbuterol inhibits the reaction [Lipopolysaccharides results in increased expression of TNF mRNA] (PMID 15710352)
- Clenbuterol inhibits the reaction [Lipopolysaccharides results in increased expression of TNF protein] (PMID 15021963)
- cloricromen inhibits the reaction [Lipopolysaccharides results in increased expression of TNF mRNA] (PMID 11343695, 15322736)
- cloricromen inhibits the reaction [Lipopolysaccharides results in increased expression of TNF protein] (PMID 15322736)
- cloricromen inhibits the reaction [Lipopolysaccharides results in increased secretion of TNF protein] (PMID 11343695)
- Colforsin inhibits the reaction [Lipopolysaccharides results in increased secretion of TNF protein] (PMID 21803157)
- cordycepin inhibits the reaction [Lipopolysaccharides results in increased secretion of TNF protein] (PMID 29702279)
- Curcumin affects the reaction [Lipopolysaccharides affects the expression of TNF protein] (PMID 35549587)
- Curcumin inhibits the reaction [[Lipopolysaccharides co-treated with Tobacco Smoke Pollution] results in increased expression of TNF protein] (PMID 28951138)
- Curcumin inhibits the reaction [Lipopolysaccharides results in increased expression of and results in increased secretion of TNF protein] (PMID 18368483)
- Curcumin inhibits the reaction [Lipopolysaccharides results in increased expression of TNF mRNA] (PMID 18368483, 18838107)
- Curcumin inhibits the reaction [Lipopolysaccharides results in increased expression of TNF protein] (PMID 18838107, 29480285)
- Cysteine analog inhibits the reaction [Lipopolysaccharides results in increased expression of TNF mRNA] (PMID 21308383)
- Cysteine analog inhibits the reaction [Lipopolysaccharides results in increased expression of TNF protein] (PMID 21308383)
- demethoxycurcumin inhibits the reaction [Lipopolysaccharides results in increased expression of TNF mRNA] (PMID 18838107)
- demethoxycurcumin inhibits the reaction [Lipopolysaccharides results in increased expression of TNF protein] (PMID 18838107)
- deoxynivalenol inhibits the reaction [Lipopolysaccharides results in increased secretion of TNF protein] (PMID 21748807)
- dexamethasone 21-phosphate inhibits the reaction [Lipopolysaccharides results in increased expression of TNF protein] (PMID 36996615)
- Dexmedetomidine inhibits the reaction [Lipopolysaccharides results in increased expression of and results in increased secretion of TNF protein] (PMID 29723264)
- Dexmedetomidine inhibits the reaction [Lipopolysaccharides results in increased expression of TNF protein] (PMID 36075570)
- Dexmedetomidine promotes the reaction [prolinedithiocarbamate inhibits the reaction [Lipopolysaccharides results in increased expression of TNF protein]] (PMID 29723264)
- Dinoprostone inhibits the reaction [Lipopolysaccharides results in increased secretion of TNF protein] (PMID 21803157)
- Diosmin inhibits the reaction [Lipopolysaccharides results in increased expression of TNF protein] (PMID 21477647)
- [dorsomorphin co-treated with Aminoimidazole Carboxamide analog] inhibits the reaction [Lipopolysaccharides results in increased expression of TNF protein] (PMID 19853624)
- Drugs, Chinese Herbal inhibits the reaction [Lipopolysaccharides results in increased expression of TNF protein] (PMID 34874107)
- Edaravone inhibits the reaction [Lipopolysaccharides results in increased expression of TNF protein] (PMID 15629513)
- Estradiol inhibits the reaction [Lipopolysaccharides results in increased secretion of TNF protein] (PMID 21127968)
- [Ethanol co-treated with Lipopolysaccharides] results in increased expression of TNF mRNA (PMID 15318101)
- [Ethanol co-treated with Lipopolysaccharides] results in increased expression of TNF protein (PMID 15318101)
- Ethanol inhibits the reaction [Lipopolysaccharides results in increased secretion of TNF protein] (PMID 10231168)
- Ethanol promotes the reaction [Lipopolysaccharides results in increased expression of TNF mRNA] (PMID 20052772)
- Formoterol Fumarate inhibits the reaction [Lipopolysaccharides results in increased expression of TNF mRNA] (PMID 11096136)
- Formoterol Fumarate inhibits the reaction [Lipopolysaccharides results in increased secretion of TNF protein] (PMID 10525314)
- Fulvestrant inhibits the reaction [notoginsenoside R1 inhibits the reaction [Lipopolysaccharides results in increased expression of TNF mRNA]] (PMID 25738436)
- gadolinium chloride inhibits the reaction [Lipopolysaccharides results in increased expression of TNF mRNA] (PMID 12127824, 14687926)
- ganoderic acid A inhibits the reaction [Lipopolysaccharides results in increased expression of TNF protein] (PMID 39111524)
- Glucosamine inhibits the reaction [Lipopolysaccharides results in increased expression of TNF mRNA] (PMID 16445576, 20737476)
- Glucosamine inhibits the reaction [Lipopolysaccharides results in increased expression of TNF protein] (PMID 19098112)
- Glucosamine inhibits the reaction [Lipopolysaccharides results in increased secretion of TNF protein] (PMID 19098112)
- gossypin inhibits the reaction [Lipopolysaccharides results in increased expression of TNF protein] (PMID 37148149)
- Honghua extract, Carthamus tinctorius inhibits the reaction [Lipopolysaccharides results in increased expression of TNF protein] (PMID 31486215)
- HU 211 inhibits the reaction [Lipopolysaccharides results in increased expression of TNF] (PMID 9353414)
- hydroquinone inhibits the reaction [Lipopolysaccharides results in increased secretion of TNF protein] (PMID 22717997)
- Ibuprofen inhibits the reaction [Lipopolysaccharides results in increased expression of TNF protein] (PMID 11545620)
- ICI 118551 inhibits the reaction [Isoproterenol inhibits the reaction [Lipopolysaccharides results in increased expression of TNF mRNA]] (PMID 10525314, 9688336)
- ICI 118551 inhibits the reaction [Isoproterenol inhibits the reaction [Lipopolysaccharides results in increased expression of TNF protein]] (PMID 10525314)
- ICI 118551 inhibits the reaction [Terbutaline inhibits the reaction [Lipopolysaccharides results in increased expression of TNF mRNA]] (PMID 11096136)
- ICI 118551 inhibits the reaction [Terbutaline inhibits the reaction [Lipopolysaccharides results in increased expression of TNF protein]] (PMID 10857765, 11096136)
- IMMLG5521 inhibits the reaction [Lipopolysaccharides results in increased secretion of TNF protein] (PMID 23850278)
- Immunoferon inhibits the reaction [Lipopolysaccharides results in increased expression of TNF protein] (PMID 12743622)
- [Irinotecan co-treated with Ciprofloxacin] promotes the reaction [Lipopolysaccharides results in increased expression of TNF protein] (PMID 19401694)
- Isoniazid promotes the reaction [Lipopolysaccharides results in increased expression of TNF protein] (PMID 25331106)
- Isoproterenol inhibits the reaction [Lipopolysaccharides results in increased expression of TNF mRNA] (PMID 10525314, 15710352, 9688336)
- Isoproterenol inhibits the reaction [Lipopolysaccharides results in increased expression of TNF protein] (PMID 10525314, 11752888)
- [kaempferol inhibits the reaction [Lipopolysaccharides co-treated with TNF protein]] which results in increased expression of VEGFA mRNA (PMID 36049518)
- [kaempferol inhibits the reaction [Lipopolysaccharides co-treated with TNF protein]] which results in increased expression of VEGFA protein (PMID 36049518)
- lead acetate promotes the reaction [Lipopolysaccharides results in increased secretion of TNF protein] (PMID 10936489)
- [Lead co-treated with Lipopolysaccharides] results in increased expression of TNF (PMID 15803060)
- Lead promotes the reaction [Lipopolysaccharides results in increased expression of TNF] (PMID 16044092)
- Lenalidomide inhibits the reaction [[Arsenic Trioxide co-treated with Lipopolysaccharides] results in increased expression of TNF protein] (PMID 30660605)
- leucine methyl ester inhibits the reaction [Lipopolysaccharides results in increased secretion of TNF protein] (PMID 21748807)
- [Lipopolysaccharides co-treated with Capsaicin] results in increased expression of TNF protein (PMID 15579495)
- [Lipopolysaccharides co-treated with Glucose] results in increased secretion of TNF protein (PMID 21788014)
- [Lipopolysaccharides co-treated with Simvastatin] results in increased expression of and results in increased secretion of TNF protein (PMID 25674200)
- [Lipopolysaccharides co-treated with Titanium] results in increased expression of TNF mRNA (PMID 21308757)
- [Lipopolysaccharides co-treated with TNF protein] results in increased expression of VEGFA mRNA (PMID 36049518)
- [Lipopolysaccharides co-treated with TNF protein] results in increased expression of VEGFA protein (PMID 36049518)
- [Lipopolysaccharides co-treated with Tobacco Smoke Pollution] results in increased expression of TNF protein (PMID 28951138)
- Lipopolysaccharides promotes the reaction [Oxygen deficiency results in increased expression of TNF mRNA] (PMID 23082119)
- Lipopolysaccharides results in increased expression of and results in increased secretion of TNF protein (PMID 10357911, 12022755, 18368483)
- loganin inhibits the reaction [Lipopolysaccharides results in increased expression of TNF mRNA] (PMID 35279615)
- Magnesium deficiency promotes the reaction [Lipopolysaccharides results in increased expression of TNF protein] (PMID 13679239)
- Manganese inhibits the reaction [Lipopolysaccharides results in increased secretion of TNF protein] (PMID 18547589)
- Minocycline inhibits the reaction [Lipopolysaccharides results in increased expression of TNF mRNA] (PMID 15485488)
- [MK 2206 inhibits the reaction [Lipopolysaccharides co-treated with TNF protein]] which results in increased expression of VEGFA protein (PMID 36049518)
- morroniside inhibits the reaction [Lipopolysaccharides results in increased expression of TNF mRNA] (PMID 35279615)
- MW167 inhibits the reaction [Lipopolysaccharides results in increased secretion of TNF protein] (PMID 37671635)
- N-(1,2,3,5,6,7-hexahydro-S-indacen-4-ylcarbamoyl)-4-(2-hydroxy-2-propanyl)-2-furansulfonamide inhibits the reaction [[Zearalenone co-treated with Lipopolysaccharides] results in increased expression of TNF mRNA] (PMID 31586597)
- N-(1,2,3,5,6,7-hexahydro-S-indacen-4-ylcarbamoyl)-4-(2-hydroxy-2-propanyl)-2-furansulfonamide inhibits the reaction [[Zearalenone co-treated with Lipopolysaccharides] results in increased expression of TNF protein] (PMID 31586597)
- N-((3-(aminomethyl)phenyl)methyl)ethanimidamide inhibits the reaction [[Lead co-treated with Lipopolysaccharides] results in increased expression of TNF] (PMID 15803060)
- Naltrexone inhibits the reaction [Lipopolysaccharides results in increased expression of TNF protein] (PMID 15917999)
- Naphthyridines analog inhibits the reaction [Lipopolysaccharides results in increased expression of TNF protein] (PMID 21999461)
- nitroaspirin inhibits the reaction [Lipopolysaccharides results in increased expression of TNF protein] (PMID 12473561)
- nitroflurbiprofen inhibits the reaction [Lipopolysaccharides results in increased expression of TNF protein] (PMID 16491094)
- notoginsenoside R1 inhibits the reaction [Lipopolysaccharides results in increased expression of TNF mRNA] (PMID 25738436)
- N-(oxo-5,6-dihydrophenanthridin-2-yl)-N,N-dimethylacetamide hydrochloride inhibits the reaction [Lipopolysaccharides results in increased expression of TNF protein] (PMID 24476502)
- Organoselenium Compounds inhibits the reaction [Lipopolysaccharides results in increased expression of TNF mRNA] (PMID 18538761)
- Organoselenium Compounds inhibits the reaction [Lipopolysaccharides results in increased expression of TNF protein] (PMID 18538761)
- oxymatrine inhibits the reaction [Lipopolysaccharides results in increased expression of TNF mRNA] (PMID 23568217)
- [Particulate Matter co-treated with Lipopolysaccharides] results in increased expression of TNF protein (PMID 35285579)
- Pentobarbital inhibits the reaction [Lipopolysaccharides results in increased secretion of TNF protein] (PMID 17545946)
- Pentoxifylline inhibits the reaction [Lipopolysaccharides results in increased expression of TNF protein] (PMID 17698507)
- Phentolamine inhibits the reaction [Lipopolysaccharides results in increased expression of TNF protein] (PMID 11752888)
- phthalazine analog inhibits the reaction [Lipopolysaccharides results in increased expression of TNF protein] (PMID 18817365)
- Pioglitazone inhibits the reaction [[Ethanol co-treated with Lipopolysaccharides] results in increased expression of TNF mRNA] (PMID 15318101)
- Pioglitazone inhibits the reaction [[Ethanol co-treated with Lipopolysaccharides] results in increased expression of TNF protein] (PMID 15318101)
- platycodin D inhibits the reaction [Lipopolysaccharides results in increased expression of TNF protein] (PMID 29375565)
- Polyphenols inhibits the reaction [Lipopolysaccharides results in increased expression of TNF mRNA] (PMID 16698588, 20069278)
- Polyphenols inhibits the reaction [Lipopolysaccharides results in increased expression of TNF protein] (PMID 16698588)
- Polyphenols promotes the reaction [alfacalcidol inhibits the reaction [Lipopolysaccharides results in increased expression of TNF mRNA]] (PMID 20069278)
- [potassium octatitanate co-treated with Lipopolysaccharides] results in increased expression of TNF mRNA (PMID 9400719)
- Probucol inhibits the reaction [Lipopolysaccharides results in increased expression of TNF protein] (PMID 28881715)
- prolinedithiocarbamate inhibits the reaction [Lipopolysaccharides results in increased expression of TNF protein] (PMID 29723264)
- prolinedithiocarbamate promotes the reaction [Dexmedetomidine inhibits the reaction [Lipopolysaccharides results in increased expression of TNF protein]] (PMID 29723264)
- Propranolol promotes the reaction [Lipopolysaccharides results in increased expression of TNF protein] (PMID 11752888)
- pyrrolidine dithiocarbamic acid inhibits the reaction [Lipopolysaccharides results in increased secretion of TNF protein] (PMID 11970852)
- pyrrolidine dithiocarbamic acid inhibits the reaction [[Zearalenone co-treated with Lipopolysaccharides] results in increased expression of TNF mRNA] (PMID 31586597)
- Quercetin inhibits the reaction [Lipopolysaccharides results in increased expression of and results in increased secretion of TNF protein] (PMID 9581680)
- R 121919 promotes the reaction [Lipopolysaccharides results in increased secretion of TNF protein] (PMID 12746300)
- Ranitidine inhibits the reaction [Lipopolysaccharides results in increased expression of TNF protein] (PMID 12023551)
- Ranitidine promotes the reaction [Lipopolysaccharides results in increased expression of TNF protein] (PMID 17698507)
- [RCF-1 fiber co-treated with Lipopolysaccharides] results in increased expression of TNF mRNA (PMID 9400719)
- Resveratrol analog inhibits the reaction [Lipopolysaccharides results in increased expression of TNF protein] (PMID 18513711)
- Resveratrol inhibits the reaction [Lipopolysaccharides results in increased expression of and results in increased secretion of TNF protein] (PMID 9581680)
- Resveratrol inhibits the reaction [Lipopolysaccharides results in increased expression of TNF protein] (PMID 15589480, 18513711)
- rhoifolin inhibits the reaction [Lipopolysaccharides results in increased secretion of TNF protein] (PMID 32617861)
- Roxithromycin inhibits the reaction [Lipopolysaccharides results in increased secretion of TNF protein] (PMID 18197913)
- RV09 compound inhibits the reaction [Lipopolysaccharides results in increased expression of TNF mRNA] (PMID 18550010)
- RV09 compound inhibits the reaction [Lipopolysaccharides results in increased expression of TNF protein] (PMID 18550010)
- salvianolic acid B inhibits the reaction [Lipopolysaccharides results in increased expression of TNF protein] (PMID 22101700)
- SB 203580 inhibits the reaction [Lipopolysaccharides results in increased expression of TNF protein] (PMID 12608646)
- SD 1029 inhibits the reaction [MW167 inhibits the reaction [Lipopolysaccharides results in increased secretion of TNF protein]] (PMID 37671635)
- semaglutide inhibits the reaction [Lipopolysaccharides results in increased expression of TNF protein] (PMID 36075570)
- Silicon Dioxide inhibits the reaction [Lipopolysaccharides results in increased secretion of TNF protein] (PMID 8454952)
- Simvastatin inhibits the reaction [Lipopolysaccharides results in increased expression of TNF mRNA] (PMID 18047562)
- Simvastatin inhibits the reaction [Lipopolysaccharides results in increased secretion of TNF protein] (PMID 19024099)
- Sirolimus inhibits the reaction [[Zearalenone co-treated with Lipopolysaccharides] results in increased expression of TNF protein] (PMID 31586597)
- sodium arsenite inhibits the reaction [Lipopolysaccharides results in increased expression of TNF protein] (PMID 12842450)
- Sodium Salicylate inhibits the reaction [Lipopolysaccharides results in increased expression of and results in increased secretion of TNF protein] (PMID 10357911)
- T0901317 inhibits the reaction [Lipopolysaccharides results in increased expression of TNF protein] (PMID 21939782)
- Taurine inhibits the reaction [[Arsenic Trioxide co-treated with Lipopolysaccharides] results in increased expression of TNF protein] (PMID 30660605)
- Taurine inhibits the reaction [Lipopolysaccharides results in increased secretion of TNF protein] (PMID 12706339)
- Tea inhibits the reaction [Lipopolysaccharides results in increased expression of TNF mRNA] (PMID 20069278)
- Tea promotes the reaction [alfacalcidol inhibits the reaction [Lipopolysaccharides results in increased expression of TNF mRNA]] (PMID 20069278)
- Terbutaline inhibits the reaction [Lipopolysaccharides results in increased expression of TNF mRNA] (PMID 10857765, 11096136)
- Terbutaline inhibits the reaction [Lipopolysaccharides results in increased expression of TNF protein] (PMID 10469353, 10857765, 11096136)
- Terbutaline inhibits the reaction [Lipopolysaccharides results in increased secretion of TNF protein] (PMID 10525314)
- tert-Butyl Alcohol inhibits the reaction [Lipopolysaccharides results in increased secretion of TNF protein] (PMID 10231168)
- tert-Butylhydroperoxide promotes the reaction [Lipopolysaccharides results in increased secretion of TNF protein] (PMID 10231168)
- [Tetrachlorodibenzodioxin co-treated with Lipopolysaccharides] results in increased secretion of TNF protein (PMID 17934341)
- Thalidomide inhibits the reaction [Lipopolysaccharides results in increased expression of TNF protein] (PMID 19050852)
- Theophylline inhibits the reaction [Lipopolysaccharides results in increased secretion of TNF protein] (PMID 8162974)
- Tigecycline inhibits the reaction [Lipopolysaccharides results in increased expression of TNF protein] (PMID 23200736)
- Tigecycline inhibits the reaction [Lipopolysaccharides results in increased secretion of TNF protein] (PMID 23200736)
- tin protoporphyrin IX inhibits the reaction [cordycepin inhibits the reaction [Lipopolysaccharides results in increased secretion of TNF protein]] (PMID 29702279)
- TNF protein affects the reaction [Lipopolysaccharides results in increased expression of WDR35 mRNA] (PMID 24803807)
- TNF protein affects the reaction [Lipopolysaccharides results in increased expression of WDR35 protein] (PMID 24803807)
- TNF protein affects the reaction [Lipopolysaccharides results in increased secretion of Nitric Oxide] (PMID 15485488)
- TNF protein affects the susceptibility to [Amiodarone co-treated with Lipopolysaccharides] (PMID 21984482)
- torbafylline inhibits the reaction [Lipopolysaccharides results in increased expression of TNF protein] (PMID 11772390)
- tributyrin inhibits the reaction [Lipopolysaccharides results in increased expression of TNF protein] (PMID 21051124)
- Triglycerides promotes the reaction [Lipopolysaccharides results in increased expression of TNF mRNA] (PMID 18710323)
- Triglycerides promotes the reaction [Lipopolysaccharides results in increased secretion of TNF protein] (PMID 18710323)
- VCE-003 inhibits the reaction [Lipopolysaccharides results in increased secretion of TNF protein] (PMID 22971837)
- [Zearalenone co-treated with Lipopolysaccharides] results in increased expression of TNF mRNA (PMID 31586597)
- [Zearalenone co-treated with Lipopolysaccharides] results in increased expression of TNF protein (PMID 31586597)
- [Zymosan co-treated with Lipopolysaccharides] results in increased expression of TNF protein (PMID 16192389)
- Ranitidine promotes the reaction [Lipopolysaccharides results in increased expression of TNFAIP6 mRNA] (PMID 16415329)
- Titanium promotes the reaction [Lipopolysaccharides results in decreased expression of TNFRSF11B protein] (PMID 25446332)
- Ranitidine promotes the reaction [Lipopolysaccharides results in increased expression of TNFRSF12A mRNA] (PMID 16415329)
- Magnesium deficiency promotes the reaction [Lipopolysaccharides results in increased expression of TNFRSF1A mRNA] (PMID 13679239)
- Titanium promotes the reaction [Lipopolysaccharides results in increased expression of TNFSF11 mRNA] (PMID 25446332)
- MW167 inhibits the reaction [Lipopolysaccharides results in increased secretion of TNNI3 protein] (PMID 37671635)
- SD 1029 inhibits the reaction [MW167 inhibits the reaction [Lipopolysaccharides results in increased secretion of TNNI3 protein]] (PMID 37671635)
- pifithrin inhibits the reaction [Lipopolysaccharides results in increased localization of TP53 protein] (PMID 12665479)
- [Lipopolysaccharides co-treated with Ranitidine] results in increased expression of TPM3 mRNA (PMID 16415329)
- [Lipopolysaccharides co-treated with Titanium] affects the expression of TRAF6 mRNA (PMID 21308757)
- [Lipopolysaccharides co-treated with Ranitidine] results in increased expression of TRAK2 mRNA (PMID 16415329)
- [Lipopolysaccharides co-treated with Ranitidine] results in increased expression of UBE2B mRNA (PMID 16415329)
- ethyl 6-(N-(2-chloro-4-fluorophenyl)sulfamoyl)cyclohex-1-ene-1-carboxylate inhibits the reaction [Lipopolysaccharides results in decreased expression of UBE2I protein] (PMID 33677747)
